Caption: Flavonoid and theanine biosynthetic pathway in C. sinensis under CT, DT, and CD. Heat maps on the left show fold change of the DEGs involved in (A) flavonoid biosynthetic pathway and (B) theanine biosynthetic pathway under CT, DT, and CD. The numbers in the brackets following each gene name indicate the number of corresponding unigenes identified in transcriptome. The color in the ellipses represents the gene was regulated under particular stress treatment (blue indicates CT; yellow indicates DT; red indicates CD). Full names of enzymatic genes are expanded in Supplementary Tables , .
Paper: Global Transcriptional Analysis Reveals the Complex Relationship between Tea Quality, Leaf Senescence and the Responses to Cold-Drought Combined Stress in Camellia sinensis. Chao Zheng, et al. Front Plant Sci. 2016;7:1858. PMC5145883, F7
Pathway figure: Flavonoid and theanine biosynthetic pathway in C
